hamartoma;renal cell carcinoma;tuberous sclerosis tuber
Organism: Homo sapiens
Source: CancerGeneCensus, tumour types germline

Members (2):
TSC1, TSC2